Ctnnd1: innate immunity interactions
Curated in InnateDB. Organism: Mus musculus.

Cdh2 physically interacts with Ctnnd1 (physical interaction). coimmunoprecipitation, fibroblast, embryonic cell line, PMID 8660921
Cdh5 interacts with Ctnnd1 (physical association). coimmunoprecipitation, lung, PMID 24487320
Ctnnd1 physically interacts with Cdh1 (physical interaction). coimmunoprecipitation, fibroblast, connective tissue, PMID 15857834
Ctnnd1 physically interacts with Xirp1 (physical interaction). coimmunoprecipitation, heart, PMID 17922036
Eed interacts with Ctnnd1 (physical association). coimmunoprecipitation, stem cell, embryo, PMID 24457600; affinity chromatography technology, PMID 24457600